Compound: 1-Testosterone
KEGG compound C15377
Also called: 17beta-Hydroxy-5alpha-androst-1-en-3-one

Properties:
Formula: C19H28O2
Exact mass: 288.2089
Mol weight: 288.42

Classification:
Lipids > ST  Sterol lipids > ST02 Steroids > ST0202 C19 steroids (androgens) and derivatives

Cross-references:
CAS: 65-06-5
PubChem: 17396374
ChEBI: 59714
LIPIDMAPS: LMST02020110
NIKKAJI: J108.132B
